A lipid-related gene of Macaca mulatta (LIPID MAPS Proteome Database).

This is APOA4, apolipoprotein A-IV (Macaca mulatta).